SynGO synapse annotation of Prkca
Organism: Mus musculus
Type: Gene Ontology causal activity model
Rationale: It is demonstrated that a PKC alpha knockout has a reduction in post-tetanic potentiation (PTP), in the Calyx of Held. It is also shown that PTP operates at least partly due to a potentiation in readily releasable pool size, and that this potentiation is diminished in the PKC alpha/beta knockout. It should be noted that in some synapses, PKC alpha is not required for PTP (Wang et.al. 2016).. Experimental description: Robust PTP was observed in wild-type mice. (...) Representative experiments show that somewhat smaller PTP was observed in PKCα-/- animals (Figure 2B), and PTP was greatly reduced in PKCβ-/- (Figure 2C) and PKCα-/-β-/- mice (Figure 2D).
Gene products: Prkca

Annotated activities:
1. activity of Prkca [PMID 21658591]
   part of: regulation of synaptic vesicle exocytosis (occurs in calyx of Held) [PMID 21658591]